toluene degradation VI (anaerobic)

Source: MetaCyc pathway diagram

Processes:
1. fumarate + toluene => (R)-2-benzylsuccinate
   catalysed by: BSS (BssC, BssA, BssB); BSS (BssA, BssC, BssB) (inhibited by benzaldehyde, benzyl alcohol)
2. succinyl-CoA + (R)-2-benzylsuccinate <=> succinate + (R)-benzylsuccinyl-CoA
   catalysed by: succinyl-CoA:benzylsuccinate CoA-transferase (BbsE, BbsF)
3. an oxidized electron-transfer flavoprotein + H+ + (R)-benzylsuccinyl-CoA => a reduced electron-transfer flavoprotein + (E)-2-benzylidenesuccinyl-CoA
   catalysed by: BbsG (needs or is activated by FAD) (inhibited by (S)-benzylsuccinyl-CoA)
4. H2O + (E)-2-benzylidenesuccinyl-CoA => 2-carboxymethyl-3-hydroxyphenylpropanoyl-CoA
   catalysed by: BbsH
5. NAD+ + 2-carboxymethyl-3-hydroxyphenylpropanoyl-CoA => H+ + NADH + benzoylsuccinyl-CoA
   catalysed by: 2-carboxymethyl-3-hydroxyphenylpropanoyl-CoA dehydrogenase (BbsD, BbsC)
6. coenzyme A + benzoylsuccinyl-CoA => benzoyl-CoA + succinyl-CoA
   catalysed by: BbsB
7. 2 H2O + 2 ATP + benzoyl-CoA + 2 a reduced ferredoxin [iron-sulfur] cluster <=> cyclohex-1,5-diene-1-carbonyl-CoA + 2 ADP + 2 phosphate + 2 an oxidized ferredoxin [iron-sulfur] cluster
   catalysed by: benzoyl-CoA reductase (BadF, BadD, BadE, BadG); cyclohex-1-ene-1-carbonyl-CoA dehydrogenase; benzoyl-CoA reductase (BcrB, BcrC, BcrA, BcrD)
8. cyclohex-1,5-diene-1-carbonyl-CoA + H2O <=> 6-hydroxycyclohex-1-ene-1-carbonyl-CoA
   catalysed by: Dch; BamR
9. NAD+ + 6-hydroxycyclohex-1-ene-1-carbonyl-CoA <=> 6-oxocyclohex-1-ene-1-carbonyl-CoA + H+ + NADH
   catalysed by: Had
10. 6-oxocyclohex-1-ene-1-carbonyl-CoA + H2O => 2-hydroxy-6-oxocyclohexane-1-carbonyl-CoA
11. 2-hydroxy-6-oxocyclohexane-1-carbonyl-CoA + H2O => 3-hydroxypimeloyl-CoA + H+
12. NAD+ + 3-hydroxypimeloyl-CoA => 3-oxopimeloyl-CoA + H+ + NADH
13. coenzyme A + 3-oxopimeloyl-CoA => glutaryl-CoA + acetyl-CoA
14. H+ + an oxidized electron-transfer flavoprotein + glutaryl-CoA => (E)-glutaconyl-CoA + a reduced electron-transfer flavoprotein
   catalysed by: GcdH
15. (E)-glutaconyl-CoA + H+ => crotonyl-CoA + CO2
   catalysed by: GcdH; glutaconyl-CoA decarboxylase (GcdD, GcdC, GcdA, GcdB)
16. 2 acetyl-CoA <=> coenzyme A + acetoacetyl-CoA
   catalysed by: acetyl-CoA C-acetyltransferase; cytosolic acetyl-CoA acetyltransferase; BktB; acetyl-CoA acetyltransferase; Thl (inhibited by coenzyme A, butanoyl-CoA, ATP, 5,5'-dithio-bis-2-nitrobenzoate, iodoacetamide); PhbA; MvaE (inhibited by coenzyme A); Erg10; acetoacetyl-CoA thiolase; AtoB (inhibited by acetoacetyl-CoA); mitochondrial acetyl-CoA acetyltransferase (needs or is activated by K+ [mitochondrial matrix], Na+ [mitochondrial matrix]); PhaA
17. acetoacetyl-CoA + NADH + H+ => (S)-3-hydroxybutanoyl-CoA + NAD+
   catalysed by: Hbd; MdpX; crotonyl-CoA hydratase/(S)-3-hydroxybutyryl-CoA dehydrogenase
18. (S)-3-hydroxybutanoyl-CoA <=> H2O + crotonyl-CoA
   catalysed by: crotonase; Ech; crotonyl-CoA hydratase/(S)-3-hydroxybutyryl-CoA dehydrogenase; enoyl-CoA hydratase; Crt (inhibited by crotonyl-CoA)

Identifier: PWY-5184
